RCH1 (SGD:S000004637)
GO-CAM causal activity model. Organism: Saccharomyces cerevisiae S288C.

Annotated activities:
- RCH1 acts in negative regulation of cytosolic calcium ion concentration [PMID 26832117]
- RCH1 has monocarboxylic acid transmembrane transporter activity [PMID 10543755]
Other statements:
- RCH1 (located in cell periphery) [PMID 26928762]
- RCH1 (located in cellular bud neck) [PMID 26832117]
- RCH1 (located in plasma membrane) [PMID 26832117]